# Erlin
Type: complex
Organism: Homo sapiens
Identifier: SIGNOR-C532
Members: ERLIN1, ERLIN2

Curated causal relations that act on it:
1. ERLIN1 (Erlin-1) is a component of Erlin (complex).
  Evidence (PMID 19240031; Rattus fuscipes, Rat-1 cell): Here we report that the ER membrane protein SPFH1 and its homolog SPFH2 form a heteromeric approximately 2 MDa complex that binds to IP(3)R tetramers immediately after their activation and is required for their processing. The complex is ring-shaped (diameter approximately 250A(),) and RNA interference-mediated depletion of SPFH1 and SPFH2 blocks IP(3)R polyubiquitination and degradation.
2. ERLIN2 (Erlin-2) is a component of Erlin (complex).
  Evidence (PMID 19240031; Rattus fuscipes, Rat-1 cell): Here we report that the ER membrane protein SPFH1 and its homolog SPFH2 form a heteromeric approximately 2 MDa complex that binds to IP(3)R tetramers immediately after their activation and is required for their processing. The complex is ring-shaped (diameter approximately 250A(),) and RNA interference-mediated depletion of SPFH1 and SPFH2 blocks IP(3)R polyubiquitination and degradation.